MNXR97631: DADP transport via ATP antiport

Reaction: ATP [side 1] + dADP [side 2] = ATP [side 2] + dADP [side 1]
Mass and charge balanced. Transport between compartments.

The same reaction in each source database:
- BiGG DNDPt13m (DADP transport via ATP antiport): ATP C10H12N5O13P3 [cytosol] + DADP C10H12N5O9P2 [mitochondrion] = DADP C10H12N5O9P2 [cytosol] + ATP C10H12N5O13P3 [mitochondrion]
- VMH DNDPt13m: ATP [mitochondrion] + dADP [cytosol] => ATP [cytosol] + dADP [mitochondrion]
